# PACSIN1
Type: protein
Organism: Homo sapiens
Identifier: Q9BY11
Protein name: Protein kinase C and casein kinase substrate in neurons protein 1

Curated causal relations that act on it:
- PAK4 (Serine/threonine-protein kinase PAK 4) up-regulates the activity of PACSIN1 by phosphorylation at Ser346 (SQAGDRGsVSSYDRG).
  Evidence (PMID 22371566; in vitro): We identified two novel Pak5 substrates, Pacsin1 and Synaptojanin1, proteins that directly interact with one another to regulate synaptic vesicle endocytosis and recycling. Pacsin1 and Synaptojanin1 were phosphorylated by Pak5 and the other group II Paks in vitro, and Pak5 phosphorylation promoted Pacsin1-Synaptojanin1 binding both in vitro and in vivo.
- PAK5 (Serine/threonine-protein kinase PAK 5) up-regulates the activity of PACSIN1 by phosphorylation at Ser346 (SQAGDRGsVSSYDRG).
  Evidence (PMID 22371566; in vitro): We identified two novel Pak5 substrates, Pacsin1 and Synaptojanin1, proteins that directly interact with one another to regulate synaptic vesicle endocytosis and recycling. Pacsin1 and Synaptojanin1 were phosphorylated by Pak5 and the other group II Paks in vitro, and Pak5 phosphorylation promoted Pacsin1-Synaptojanin1 binding both in vitro and in vivo.
- PAK6 (Serine/threonine-protein kinase PAK 6) up-regulates the activity of PACSIN1 by phosphorylation at Ser346 (SQAGDRGsVSSYDRG).
  Evidence (PMID 22371566; in vitro): We identified two novel Pak5 substrates, Pacsin1 and Synaptojanin1, proteins that directly interact with one another to regulate synaptic vesicle endocytosis and recycling. Pacsin1 and Synaptojanin1 were phosphorylated by Pak5 and the other group II Paks in vitro, and Pak5 phosphorylation promoted Pacsin1-Synaptojanin1 binding both in vitro and in vivo.